Alox5, arachidonate 5-lipoxygenase (Rattus norvegicus)

Lipid-related gene in the LIPID MAPS Proteome Database (LMP012495). Gene ID 25290. UniProt P12527.

Synonyms: LOX5A;
Alternate names: arachidonate 5-lipoxygenase; 5-LO; 5-lipoxygenase; 5 - Lipoxygenase;
Map Location: 4q42
EC Number: 1.13.11.34;
Summary: catalyzes the conversion of arachidonate to leukotriene A4 in leukotriene metabolism [RGD, Feb 2006]
Catalytic Activity: Arachidonate + O(2) = leukotriene A(4) + H(2)O.
Cofactor: Name=Ca(2+); Xref=ChEBI:CHEBI:29108; Evidence= ; Note=Binds 2 calcium ions per subunit. ;
Cofactor: Name=Fe cation; Xref=ChEBI:CHEBI:24875; Evidence= ; Note=Binds 1 Fe cation per subunit. {ECO:0000255 PROSITE- ProRule:PRU00726};
Function: Catalyzes the first step in leukotriene biosynthesis, and thereby plays a role in inflammatory processes.
Pathway: Lipid metabolism; leukotriene A4 biosynthesis.
Ptm: Serine phosphorylation by MAPKAPK2 is stimulated by arachidonic acid. Phosphorylation on Ser-523 by PKA has an inhibitory effect. Phosphorylation on Ser-271 prevents export from the nucleus (By similarity)
Similarity: Belongs to the lipoxygenase family
Similarity: Contains 1 lipoxygenase domain. {ECO:0000255 PROSITE- ProRule:PRU00726}.
Similarity: Contains 1 PLAT domain. {ECO:0000255 PROSITE- ProRule:PRU00152}.
Subcellular Location: Cytoplasm. Nucleus matrix. Nucleus membrane; Peripheral membrane protein. Note=Shuttles between cytoplasm and nucleus. Found exclusively in the nucleus, when phosphorylated on Ser-271. Calcium binding promotes translocation from the cytosol and the nuclear matrix to the nuclear envelope and membrane association.
Subunit: Interacts with ALOX5AP and LTC4S. Interacts with COTL1, the interaction is required for stability and efficient catalytic activity (By similarity)
KEGG pathways: Arachidonic acid metabolism; Metabolic pathways; Ovarian steroidogenesis; Serotonergic synapse; Toxoplasmosis
Reactome pathways: Arachidonic acid metabolism; Metabolism; Metabolism of lipids and lipoproteins; Synthesis of 5-eicosatetraenoic acids; Synthesis of Leukotrienes (LT) and Eoxins (EX); Synthesis of Lipoxins (LX)
GO function: arachidonate 5-lipoxygenase activity (IMP); iron ion binding (ISS)
GO process: acute inflammatory response (IMP); arachidonic acid metabolic process (IMP); leukotriene biosynthetic process (ISS); lipoxygenase pathway (IMP); positive regulation of vasoconstriction (IMP); response to hyperoxia (IEP); response to nutrient (IEP); sensory perception of pain (IMP)
GO component: cytosol (ISS); dendrite (IDA); nuclear envelope (IDA); nuclear envelope lumen (ISS); nuclear membrane (ISS); nucleus (IDA); sarcolemma (IDA)
Domains: Lipase/lipooxygenase, PLAT/LH2; Lipoxygenase; Lipoxygenase, C-terminal; Lipoxygenase, conserved site; Lipoxygenase, iron binding site; Lipoxygenase, mammalian; PLAT/LH2 domain